Pathway figure: Signal Transducer and Activator of Transcription-3 Modulation of Cardiac Pathology in Chronic Chagasic Cardiomyopathy
Paper: Signal Transducer and Activator of Transcription-3 Modulation of Cardiac Pathology in Chronic Chagasic Cardiomyopathy. Kristyn A. Hoffman, et al. Front Cell Infect Microbiol. 2021;11:708325. PMC8421853, F9
Candidate Homo sapiens genes, from OCR of the figure and alias matching: IFNA1, PIK3CA, PIK3CB, PIK3CD, PIK3CG, PIK3R3, PIK3R4, PIK3R5, PIK3R6, PIK3R1, PIK3R2, AKT1, AKT2, AKT3, NFKB1, IL6, SOAT1, STAT1, STAT2, STAT3, STAT4, STAT6, STAT5A, STAT5B, SOCS3, SMAD3, TGFB1, TGFB2, TGFB3

Caption: Signal transducer and activator of transcription-3 (STAT3) activity in fibrosis and inflammatory signaling. Depicted are the pro-inflammatory and pro-fibrotic pathways in which STAT3 plays a role. Arrows represent upregulation of a pathway, while blunt lines represent downregulation of a pathway. Cardiac inflammation is modulated by STAT3 via suppression of both nuclear factor-κB (NF-κB) and STAT1 pro-inflammatory signaling. Cardiac fibrosis signaling is promoted by STAT3 through transforming growth factor beta (TGF-β)/SMAD signaling. The image was created with the assistance of BioRender.
